MNXR118623: cyclo(L-tyrosyl-L-tyrosyl) synthase

Reaction: cyclo(L-tyrosyl-L-tyrosyl) + 2 a tRNATyr = 2 an L-tyrosyl-[tRNATyr]
Not balanced or not checked.
Compounds:
- cyclo(L-tyrosyl-L-tyrosyl) (MNXM104162; chebi:65063), C18H18N2O4, charge 0, SMILES O=C1N[C@@H](CC2=CC=C(O)C=C2)C(=O)N[C@H]1CC1=CC=C(O)C=C1
- a tRNATyr (MNXM90668; metacycM:TYR-tRNAs), C28H34N11O21P3*, charge -3, SMILES [*]OP(=O)([O-])OC[C@H]1O[C@@H](N2C=CC(N)=NC2=O)[C@H](O)[C@@H]1OP(=O)([O-])OC[C@H]1O[C@@H](N2C=CC(N)=NC2=O)[C@H](O)[C@@H]1OP(=O)([O-])OC[C@H]1O[C@@H](N2C=NC3=C(N)N=CN=C32)[C@H](O)[C@@H]1O
- an L-tyrosyl-[tRNATyr] (MNXM16655; metacycM:Charged-TYR-tRNAs), C37H44N12O23P3*, charge -2, SMILES [*]OP(=O)([O-])OC[C@H]1O[C@@H](N2C=CC(N)=NC2=O)[C@H](O)[C@@H]1OP(=O)([O-])OC[C@H]1O[C@@H](N2C=CC(N)=NC2=O)[C@H](O)[C@@H]1OP(=O)([O-])OC[C@H]1O[C@@H](N2C=NC3=C(N)N=CN=C32)[C@H](OC(=O)[C@@H]([NH3+])CC2=CC=C(O)C=C2)[C@@H]1O
EC numbers: 2.3.2.21 (cyclo(L-tyrosyl-L-tyrosyl) synthase)

The same reaction in each source database:
- MetaCyc RXN-14336: 2 an L-tyrosyl-[tRNATyr] => 2 a tRNATyr + cyclo-(L-tyrosyl-L-tyrosyl) + 2 H+
